MNXR96486: Carbamoyl-phosphate synthase (ammonia) (mitochondria

Reaction: hydrogencarbonate + 2 ATP + NH4(+) = carbamoyl phosphate + 2 H(+) + 2 ADP + phosphate
Mass and charge balanced.
EC numbers: 6.3.4.16 (carbamoyl-phosphate synthase (ammonia)); 6.3.5.5 (carbamoyl-phosphate synthase (glutamine-hydrolyzing))

The same reaction in each source database:
- BiGG CBPSam (Carbamoyl-phosphate synthase (ammonia) (mitochondria): 2 ADP C10H12N5O10P2 + 2 H+ + Phosphate + Carbamoyl phosphate = 2 ATP C10H12N5O13P3 + Bicarbonate + Ammonium
- BiGG CBPSam_1 (Carbamoyl-phosphatesynthase(ammonia)): 2 ADP C10H12N5O10P2 + Carbamoyl phosphate + 2 H+ + Phosphate = 2 ATP C10H12N5O13P3 + Bicarbonate + Ammonium
- KEGG R07641: 2 ATP + HCO3- + Ammonia <=> 2 ADP + Orthophosphate + Carbamoyl phosphate
- MetaCyc RXN-13202: 2 ATP + hydrogen carbonate + ammonium => 2 ADP + phosphate + carbamoyl phosphate + 2 H+
- MetaCyc RXN-22735: 2 ATP + hydrogen carbonate + ammonia => 2 ADP + phosphate + carbamoyl phosphate + H+
- Rhea 18029: hydrogencarbonate + NH4(+) + 2 ATP = carbamoyl phosphate + 2 ADP + phosphate + 2 H(+)
- ModelSEED rxn07456 (R07641; carbamoyl-phosphate synthase): 2 ATP + NH3 + H2CO3 = 2 ADP + Phosphate + 2 H+ + Carbamoylphosphate
- ModelSEED rxn40576: 2 ATP + H2CO3 + NH4+ = 2 ADP + Phosphate + 2 H+ + Carbamoylphosphate
- VMH CBPSam: 2 ATP + Bicarbonate + Ammonium => 2 h + 2 ADP + hydrogenphosphate + Carbamoyl phosphate
